Pathway figure: Schematic overview of proposed molecular host-symbiont interactions
Paper: Transcriptomic and proteomic insights into innate immunity and adaptations to a symbiotic lifestyle in the gutless marine worm Olavius algarvensis. Juliane Wippler, et al. BMC Genomics. 2016;17:942. PMC5117596, F1
Candidate Homo sapiens genes, from OCR of the figure and alias matching: SARM1, IRAK1, TLR10, PGLYRP1, TLR1, TLR4, TLR5, TLR2, TLR6, TUBE1, TLR3, TLR9, TLR8, TLR7, TOLLIP

Caption: Schematic overview of proposed molecular host-symbiont interactions. a) Light micrograph of an Olavius algarvensis worm. Scale bar 5 mm. b) Light micrograph of a longitudinal section through O. algarvensis, tissue stained with toluidine blue. Scale bar 50 μm. C) Transmission electron micrograph of the symbiotic region, longitudinal section. Red asterisks, symbiont cells; black arrow, cuticle; white arrow, epidermal cell extensions. Scale bar 5 μm. The boxes in a), b) and c) frame regions corresponding to the image to their right (in a) and b)) or below (in c). Images a, b, and c do not show the same worm specimen. d) Schematic overview of the main groups of expressed pattern recognition molecules, components of the Toll immune signaling pathway and proposed interactions between the host and its symbionts. Ig, immunoglobulin domain proteins; PGRP, peptidoglycan recognition proteins; SRCR scavenger receptor-like cysteine rich proteins; TLR, Toll-like receptors; FREP, fibrinogen-related proteins; AMPs, antimicrobial proteins
